Dethiobiotin (cpd01311) in ModelSEED biochemistry

formula C10H17N2O3, charge -1, mass 213.0; SMILES C[C@@H]1NC(=O)N[C@@H]1CCCCCC(=O)[O-]; InChIKey AUTOLBMXDDTRRT-JGVFFNPUSA-M

Synonyms: (4R,5S)-dethiobiotin; 6-[(4R,5S)-5-methyl-2-oxoimidazolidin-4-yl]hexanoate; D-desthiobiotin; DTB; Desthiobiotin; desthiobiotin

KEGG C01909; MetaCyc DETHIOBIOTIN; ChEBI 149473; BiGG dtbt

Formed in:
- ATP + CO2 + 7-8-Diaminononanoate <=> ADP + Phosphate + 3 H+ + Dethiobiotin (rxn02277, EC 6.3.3.3)
- Dethiobiotin [inside] <=> Dethiobiotin [outside] (rxn13121)
- 9-mercaptodesthiobiotin => S + Dethiobiotin (rxn30863)
- ATP + (7R,8S)-8-amino-7-(carboxyamino)nonanoate => ADP + Phosphate + H+ + Dethiobiotin (rxn55516)
Consumed in:
- 2 S + Dethiobiotin => H+ + BIOT + H2S (rxn00796)
- 2 S-Adenosyl-L-methionine + S + Dethiobiotin <=> 2 L-Methionine + BIOT + 2 5'-Deoxyadenosine (rxn05927, EC 2.8.1.6, 2.8.1.6-)
- S-Adenosyl-L-methionine + S + Dethiobiotin => L-Methionine + H+ + BIOT + 5'-Deoxyadenosine (rxn08180, EC 2.8.1.6)
- S + Dethiobiotin => 2 H+ + BIOT (rxn09531)
- L-Cysteine + Dethiobiotin => L-Alanine + 2 H+ + BIOT (rxn10089)
- H2O + ATP + 2 NAD + H2S + Dethiobiotin => 2 NADH + PPi + AMP + 2 H+ + BIOT (rxn12868)
- 2 S-Adenosyl-L-methionine + L-Cysteine + Dethiobiotin <=> L-Alanine + 2 L-Methionine + BIOT + 2 Deoxyadenosine (rxn13428)
- 2 S-Adenosyl-L-methionine + S + Dethiobiotin + 2 e- <=> 2 L-Methionine + BIOT + 2 5'-Deoxyadenosine (rxn14045, EC 2.8.1.6)
- 2 S-Adenosyl-L-methionine + L-Cysteine + Dethiobiotin => L-Alanine + 2 L-Methionine + BIOT + 2 5'-Deoxyadenosine (rxn17731, EC 2.8.1.6)
- 2 S-Adenosyl-L-methionine [inside] + L-Cysteine [outside] + Dethiobiotin [inside] + Sulfurated-Sulfur-Acceptors [inside] <=> L-Alanine [outside] + 2 L-Methionine [inside] + BIOT [inside] + 2 5'-Deoxyadenosine [inside] + Unsulfurated-Sulfur-Acceptors [inside] (rxn17732, EC 2.8.1.6)
- Dethiobiotin + Sulfurated-Sulfur-Acceptors <=> H+ + 9-mercaptodesthiobiotin + Unsulfurated-Sulfur-Acceptors (rxn28314, EC 2.8.1.6)
- 2 S-Adenosyl-L-methionine + Dethiobiotin + S-donor <=> 2 L-Methionine + 2 H+ + BIOT + 2 5'-Deoxyadenosine (rxn32031, EC 2.8.1.6)
- Dethiobiotin + S-donor <=> 2 H+ + 9-mercaptodesthiobiotin (rxn32660, EC 2.8.1.6)
- 2 S-Adenosyl-L-methionine + 2 H+ + Dethiobiotin + 2 e- + S-donor <=> 2 L-Methionine + BIOT + 2 5'-Deoxyadenosine (rxn39281)
- S-Adenosyl-L-methionine + Dethiobiotin + 2 Reduced-2Fe-2S-Ferredoxins + Sulfurated-Sulfur-Acceptors <=> L-Methionine + 5'-Deoxyadenosine + 9-mercaptodesthiobiotin + 2 Oxidized-2Fe-2S-Ferredoxins + Unsulfurated-Sulfur-Acceptors (rxn42847)
- 2 S-Adenosyl-L-methionine + Dethiobiotin + 2 Reduced-2Fe-2S-Ferredoxins + Sulfurated-Sulfur-Acceptors <=> 2 L-Methionine + H+ + BIOT + 2 5'-Deoxyadenosine + 2 Oxidized-2Fe-2S-Ferredoxins + Unsulfurated-Sulfur-Acceptors (rxn46205, EC 2.8.1.6)
- 2 S-Adenosyl-L-methionine + Dethiobiotin + 2 reduced [2Fe-2S]-[ferredoxin] + [sulfur carrier]-SH <=> 2 L-Methionine + BIOT + 2 5'-Deoxyadenosine + 2 oxidized [2Fe-2S]-[ferredoxin] + [sulfur carrier]-H (rxn49451)